laquinimod
Homo sapiens, Comparative Toxicogenomics Database, MeSH C476223

Laquinimod metabolite results in increased expression of mRNA:
- CYP1A1, CYP1B1 (PMID 32668270)

Interactions in context:
- Progesterone promotes the reaction [laquinimod metabolite results in increased expression of CYP1B1 mRNA] (PMID 32668270)
- CYP3A4 protein results in increased metabolism of laquinimod (PMID 15764719)
- Ketoconazole inhibits the reaction [CYP3A4 protein results in increased metabolism of laquinimod] (PMID 15764719)
- Troleandomycin inhibits the reaction [CYP3A4 protein results in increased metabolism of laquinimod] (PMID 15764719)
